Pathway: UMP biosynthesis via salvage pathway
Organism: Thermosipho africanus (strain TCF52B)

Class: Pyrimidine metabolism

Sub-pathway: UMP from uracil
Step 1 of 1: Uracil phosphoribosyltransferase, gene upp (THA_1710), UniProt B7IDR9, EC 2.4.2.9
  UMP + diphosphate = 5-phospho-alpha-D-ribose 1-diphosphate + uracil [RHEA:13017]
  Cofactors: Mg(2+)
  Regulation: Allosterically activated by GTP.
  Function: Catalyzes the conversion of uracil and 5-phospho-alpha-D-ribose 1-diphosphate (PRPP) to UMP and diphosphate.
  Evidence for the pathway: by sequence model
